Pathway figure: Ion channels have two key functional properties: ion selectivity - the ability to discriminate between the various common ions found in the cell
Paper: Structural and Regulatory Evolution of Cellular Electrophysiological Systems. Barbara Rosati, et al. Evol Dev. ;11(5):610-618. PMC2747049, F1
Automatic matches of the figure's words to Homo sapiens gene names (unchecked): GNG5, GNG3, GNG7, GNG10, GNG11, GNGT1, GNG12, GNG4, GNG8, GNG13, GNGT2, GNG2

Caption: Ion channels have two key functional properties: ion selectivity - the ability to discriminate between the various common ions found in the cell. Voltage-gated channels are typically selective for K+, Na+ or Ca2+ ions.channel gating – mechanisms that control the opening and closing of the channelTypically there are two functional domains, the channel core, which contains the ion selectivity sequence (S) and the channel gate (G), and a gating module (GM), which is physically linked to the gate. The channel core is relatively small and is embedded in the cell membrane. It provides a pathway for ion movement between the inside and outside of the cell. The most constricted region of this pathway corresponds to the selectivity sequence (S), the region of the pore that allows one type of ion to pass while excluding all the other ions. The selectivity sequence is very highly conserved for a given type of ion selectivity. For potassium channels the gating module shows significant variation between different types of channels resulting in potassium channels with a wide range of gating properties. The two most common gating modules confer voltage sensitivity or sensitivity to the binding of internal Ca2+ ions. Movement of the gating module moves the gate to open or close the channel to the passage of ions. In this cartoon a voltage sensing module is shown, which is located within the cell membrane. Modules responsible for Ca2+ or cyclic nucleotide gating are located close to the cytoplasmic surface of the channel.
